Irani2015 - Genome-scale metabolic model of P.pastoris N-glycosylation (BioModels BIOMD0000001096): Cysteine and methionine metabolism
Organism: Komagataella pastoris
31 reactions and 29 genes.

1. 3-sulfolactate:NAD+ oxidoreductase
   NADH_C21H29N7O14P2 + H+_H + 3-Sulfopyruvate_C3H4O6S <=> NAD+_C21H27N7O14P2 + 3-Sulfolactate_C3H6O6S  (cytosol)
   Genes: PAS_chr2-1_0360

2. Acetyl-CoA:L-serine O-acetyltransferase
   Acetyl-CoA_C23H38N7O17P3S + L-Serine_C3H7NO3 => CoA_C21H36N7O16P3S + O-Acetyl-L-serine_C5H9NO4  (cytosol)

3. O3-acetyl-L-serine:hydrogen-sulfide
   O-Acetyl-L-serine_C5H9NO4 + Hydrogen sulfide_H2S => Acetate_C2H4O2 + L-Cysteine_C3H7NO2S  (cytosol)
   Genes: PAS_chr1-3_0273

4. L-Cysteine:oxygen oxidoreductase
   Oxygen_O2 + L-Cysteine_C3H7NO2S => 3-Sulfino-L-alanine_C3H7NO4S  (cytosol)
   Genes: PAS_chr2-2_0322

5. 3-Sulfino-L-alanine:2-oxoglutarate aminotransferase
   2-Oxoglutarate_C5H6O5 + 3-Sulfino-L-alanine_C3H7NO4S <=> L-Glutamate_C5H9NO4 + 3-Sulfinylpyruvate_C3H4O5S  (cytosol)
   Genes: (PAS_chr1-1_0200) or (PAS_chr4_0974)

6. aminotransferase
   L-Glutamate_C5H9NO4 + 4-Methylthio-2-oxobutanoic acid_C5H8O3S => 2-Oxoglutarate_C5H6O5 + L-Methionine_C5H11NO2S  (cytosol)
   Genes: (PAS_chr1-4_0608) or (PAS_chr4_0147)

7. ATP:L-methionine S-adenosyltransferase
   ATP_C10H16N5O13P3 + H2O_H2O + L-Methionine_C5H11NO2S => Orthophosphate_H3O4P + Diphosphate_H4O7P2 + S-Adenosyl-L-methionine_C15H22N6O5S  (cytosol)
   Genes: PAS_chr3_0876

8. S-Adenosyl-L-methionine:L-homocysteine S-methyltransferase
   S-Adenosyl-L-methionine_C15H22N6O5S + L-Homocysteine_C4H9NO2S => S-Adenosyl-L-homocysteine_C14H20N6O5S + L-Methionine_C5H11NO2S  (cytosol)
   Genes: (PAS_chr4_0664) or (PAS_chr2-1_0160)

9. S-Adenosyl-L-homocysteine hydrolase
   H2O_H2O + S-Adenosyl-L-homocysteine_C14H20N6O5S => L-Homocysteine_C4H9NO2S + Adenosine_C10H13N5O4  (cytosol)
   Genes: PAS_chr3_0890

10. 5-Methyltetrahydrofolate:L-homocysteine S-methyltransferase
   L-Homocysteine_C4H9NO2S + 5-Methyltetrahydrofolate_C20H25N7O6 => Tetrahydrofolate_C19H23N7O6 + L-Methionine_C5H11NO2S  (cytosol)
   Genes: PAS_chr4_0664

11. S-adenosyl-L-methionine carboxy-lyase
   H+_H + S-Adenosyl-L-methionine_C15H22N6O5S => CO2_CO2 + S-Adenosylmethioninamine_C14H23N6O3S  (cytosol)
   Genes: PAS_chr2-1_0202

12. S-adenosylmethioninamine:putrescine 3-aminopropyltransferase
   Putrescine_C4H12N2 + S-Adenosylmethioninamine_C14H23N6O3S => 5'-Methylthioadenosine_C11H15N5O3S + Spermidine_C7H19N3  (cytosol)
   Genes: (PAS_chr2-1_0885) or (PAS_chr4_0648)

13. Methylthioadenosine methylthioribohydrolase
   H2O_H2O + 5'-Methylthioadenosine_C11H15N5O3S => Adenine_C5H5N5 + 5-Methylthio-D-ribose_C6H12O4S  (cytosol)

14. ATP:S5-methyl-5-thio-D-ribose 1-phosphotransferase
   ATP_C10H16N5O13P3 + 5-Methylthio-D-ribose_C6H12O4S <=> ADP_C10H15N5O10P2 + S-Methyl-5-thio-D-ribose 1-phosphate_C6H13O7PS  (cytosol)

15. 5-Methylthio-5-deoxy-D-ribose-1-phosphate ketol-isomerase
   S-Methyl-5-thio-D-ribose 1-phosphate_C6H13O7PS => S-Methyl-5-thio-D-ribulose 1-phosphate_C6H13O7PS  (cytosol)
   Genes: PAS_chr1-4_0545

16. S-Methyl-5-thio-D-ribulose-1-phosphate hydro-lyase
   S-Methyl-5-thio-D-ribulose 1-phosphate_C6H13O7PS => H2O_H2O + 2,3-Diketo-5-methylthiopentyl-1-phosphate_C6H11O6PS  (cytosol)
   Genes: PAS_chr4_0280

17. 5-(methylthio)-2,3-dioxopentyl-phosphate phosphohydrolase (isomerizing)
   H2O_H2O + 2,3-Diketo-5-methylthiopentyl-1-phosphate_C6H11O6PS => Orthophosphate_H3O4P + 1,2-Dihydroxy-5-(methylthio)pent-1-en-3-one_C6H10O3S  (cytosol)
   Genes: PAS_chr2-2_0446

18. 1,2-dihydroxy-5-(methylthio)pent-1-en-3-one:oxygen oxidoreductase
   Oxygen_O2 + 1,2-Dihydroxy-5-(methylthio)pent-1-en-3-one_C6H10O3S => Formate_CH2O2 + 4-Methylthio-2-oxobutanoic acid_C5H8O3S  (cytosol)
   Genes: PAS_chr2-1_0422

19. L-cystathionine cysteine-lyase (deaminating; 2-oxobutanoate-forming)
   H2O_H2O + L-Cystathionine_C7H14N2O4S <=> NH3_H3N + 2-Oxobutanoate_C4H6O3 + L-Cysteine_C3H7NO2S  (cytosol)
   Genes: PAS_chr1-4_0489

20. O-Acetyl-L-homoserine succinate-lyase (adding cysteine)
   L-Cysteine_C3H7NO2S + O-Acetyl-L-homoserine_C6H11NO4 => Acetate_C2H4O2 + L-Cystathionine_C7H14N2O4S  (cytosol)
   Genes: PAS_chr2-1_0752

21. L-cystathionine L-homocysteine-lyase (deaminating; pyruvate-forming)
   H2O_H2O + L-Cystathionine_C7H14N2O4S => Pyruvate_C3H4O3 + NH3_H3N + L-Homocysteine_C4H9NO2S  (cytosol)
   Genes: PAS_chr2-1_0358

22. non-enzymatic
   H2O_H2O + 3-Sulfinylpyruvate_C3H4O5S => Pyruvate_C3H4O3 + Sulfite_H2SO3  (cytosol)

23. S-adenosylmethioninamine:spermidine 3-aminopropyltransferase
   S-Adenosylmethioninamine_C14H23N6O3S + Spermidine_C7H19N3 => 5'-Methylthioadenosine_C11H15N5O3S + Spermine_C10H26N4  (cytosol)
   Genes: (PAS_chr2-1_0885) or (PAS_chr4_0648)

24. Acetyl-CoA:L-homoserine O-acetyltransferase
   Acetyl-CoA_C23H38N7O17P3S + L-Homoserine_C4H9NO3 <=> CoA_C21H36N7O16P3S + O-Acetyl-L-homoserine_C6H11NO4  (mitochondrion)
   Genes: PAS_chr2-1_0383

25. O3-acetyl-L-serine:hydrogen-sulfide
   O-Acetyl-L-serine_C5H9NO4 + Hydrogen sulfide_H2S => Acetate_C2H4O2 + L-Cysteine_C3H7NO2S  (mitochondrion)
   Genes: PAS_chr2-1_0862

26. ATP:L-aspartate 4-phosphotransferase
   ATP_C10H16N5O13P3 + L-Aspartate_C4H7NO4 => ADP_C10H15N5O10P2 + 4-Phospho-L-aspartate_C4H8NO7P  (cytosol)
   Genes: PAS_chr4_0150

27. L-Aspartate-4-semialdehyde:NADP+ oxidoreductase (phosphorylating)
   H+_H + NADPH_C21H30N7O17P3 + 4-Phospho-L-aspartate_C4H8NO7P => Orthophosphate_H3O4P + NADP+_C21H28N7O17P3 + L-Aspartate 4-semialdehyde_C4H7NO3  (cytosol)
   Genes: PAS_chr3_0471

28. L-Homoserine:NAD+ oxidoreductase
   NADH_C21H29N7O14P2 + H+_H + L-Aspartate 4-semialdehyde_C4H7NO3 => NAD+_C21H27N7O14P2 + L-Homoserine_C4H9NO3  (cytosol)
   Genes: PAS_chr1-4_0049

29. Acetyl-CoA:L-homoserine O-acetyltransferase
   Acetyl-CoA_C23H38N7O17P3S + L-Homoserine_C4H9NO3 => CoA_C21H36N7O16P3S + O-Acetyl-L-homoserine_C6H11NO4  (cytosol)
   Genes: PAS_chr4_0865

30. O-acetyl-L-homoserine:hydrogen sulfide
   Hydrogen sulfide_H2S + O-Acetyl-L-homoserine_C6H11NO4 => Acetate_C2H4O2 + L-Homocysteine_C4H9NO2S  (cytosol)
   Genes: PAS_chr4_0330

31. L-serine hydro-lyase (adding hydrogen sulfide, L-cysteine-forming)
   L-Serine_C3H7NO3 + Hydrogen sulfide_H2S => H2O_H2O + L-Cysteine_C3H7NO2S  (cytosol)
   Genes: PAS_chr2-2_0137

Genes: PAS_chr2-1_0360, PAS_chr1-4_0049, PAS_chr2-2_0322, PAS_chr2-1_0422, PAS_chr3_0471, PAS_chr4_0664, PAS_chr2-1_0160, PAS_chr4_0865, PAS_chr2-1_0383, PAS_chr2-1_0885, PAS_chr4_0648, PAS_chr1-3_0273, PAS_chr2-1_0862, PAS_chr2-1_0752, PAS_chr4_0330, PAS_chr3_0876, PAS_chr1-1_0200, PAS_chr4_0974, PAS_chr1-4_0608, PAS_chr4_0147, PAS_chr4_0150, PAS_chr2-2_0446, PAS_chr3_0890, PAS_chr2-1_0202, PAS_chr4_0280, PAS_chr2-2_0137, PAS_chr1-4_0489, PAS_chr2-1_0358, PAS_chr1-4_0545